CAPSULAR-POLYSACCHARIDES (cpd22506) in ModelSEED biochemistry

Synonyms: a capsular polysaccharide

MetaCyc CAPSULAR-POLYSACCHARIDES

Formed in:
- H2O [inside] + ATP [inside] + CAPSULAR-POLYSACCHARIDES [inside] => ADP [inside] + Phosphate [inside] + H+ [inside] + CAPSULAR-POLYSACCHARIDES [outside] (rxn18679, EC 3.6.3.38, 7.6.2.n)